A compound

Properties:
Formula: C9H16ClN5
Exact mass: 229.1094
Mol weight: 229.71

Classification:
Pesticides > Pesticides > Herbicides > Triazine herbicides

This compound is Terbuthylazine.
KEGG compound C18810

Cross-references:
CAS: 5915-41-3
PubChem: 124489484
